tps (ZFIN:ZDB-GENE-071205-6)
GO-CAM causal activity model. Organism: Danio rerio.

Annotated activities:
- ZDB-GENE-071205-6 acts causally upstream of or within axon extension [PMID 17699608]
- ZDB-GENE-071205-6 has no recorded molecular function [GO_REF:0000015]
Other statements:
- ZDB-GENE-071205-6 has no recorded location [GO_REF:0000015]